MNXR183970: reaction in the MetaNetX namespace

Reaction: 3-methyl-3-sulfanylbutan-1-ol + 2-aminoprop-2-enoate = felinine
Mass and charge balanced.
Compounds:
- 3-methyl-3-sulfanylbutan-1-ol (MNXM117499; chebi:156142), C5H12OS, charge 0, SMILES CC(C)(S)CCO
- 2-aminoprop-2-enoate (MNXM734499; chebi:76565), C3H5NO2, charge 0, SMILES C=C([NH3+])C(=O)[O-]
- felinine (MNXM53175; chebi:39390), C8H17NO3S, charge 0, SMILES CC(C)(CCO)SC[C@H](N)C(=O)O

The same reaction in each source database:
- MetaCyc RXN-19546: felinine => 3-methyl-3-sulfanylbutan-1-ol + 2-aminoprop-2-enoate
- ModelSEED rxn41310: S-(4-hydroxy-1-methylpentanyl)-L-cysteine = Dehydroalanine + 3-mercapto-3-methyl-1-butanol
